microRNA: hsa-miR-1260a
Species: Mus musculus
Database: miRTarBase
Content: experimentally tested microRNA to target interactions; genes are those of the organism named

Weak evidence from HITS-CLIP聽, PMID 24038734 (1):
- Map4 (microtubule-associated protein 4)
